# BCR
Type: protein
Organism: Homo sapiens
Identifier: P11274
Protein name: Breakpoint cluster region protein

Curated causal relations that act on it:
MYC (Myc proto-oncogene protein) increases the expression of BCR by transcriptional regulation.
  Evidence (PMID 26179066; Homo sapiens, K-562 cell, LAMA-84 cell): In the present study we demonstrate that MYC and its partner MAX bind to the BCR promoter, leading to up-regulation of BCR and BCR/ABL1 at both transcriptional and protein levels. Here we describe a regulatory pathway modulating BCR and BCR/ABL1 expression, showing that the BCR promoter is under the transcriptional control of the MYC/MAX heterodimer.

PTPN1 (Tyrosine-protein phosphatase non-receptor type 1) down-regulates BCR by dephosphorylation.
  Evidence (PMID 9566916; Homo sapiens; The effect has been demonstrated using P11274-1): These results illustrate selectivity in the effects of ptps in a cellular context and suggest that ptp1b may function as a specific, negative regulator of p210 bcr-abl signalling in vivo.

BCR-ABL (fusion protein) down-regulates the activity of BCR by phosphorylation at Tyr177 (ADAEKPFyVNVEFHH), Tyr360 (YSPRSFEdCGGGYTP), Tyr328 (YSPRSFEdCGGGYTP), Tyr360 (VSPSPTTyRMFRDKS).
  Evidence (PMID 8622703; Homo sapiens): We have previously demonstrated that the bcr protein is tyrosine phosphorylated within first-exon sequences by the bcr-abl oncoprotein. Here we report that in addition to tyrosine 177 (y-177), y-360 and y283 are phosphorylated in bcr-abl proteins in vitro. Tyrosine-phosphorylated bcr, phosphorylated in vitro by bcr-abl, was greatly inhibited in its serine/threonine kinase activity, impairing both auto- and transkinase activities of bcr.
  Evidence (PMID 9467953; Homo sapiens): Thus, we propose that the phosphorylation of tyrosine 328 and 360 within Bcr by Bcr-Abl will drastically interfere with Bcr's kinase role in either signal transduction or some other cellular mechanism.
  Evidence (PMID 9467953; Homo sapiens): Thus, we propose that the phosphorylation of tyrosine 328 and 360 within Bcr by Bcr ± Abl will drastically interfere with Bcr's kinase role in either signal transduction or some other cellular mechanism.
  Evidence (PMID 8622703; Chlorocebus aethiops): These results indicate that tyrosine phosphorylation of Bcr by Bcr-Abl inhibits Bcr's serine/threonine kinase activity.

BCR-ABL (fusion protein) down-regulates BCR by phosphorylation at Tyr283 (YQPYQSIyVGGMMEG), Tyr360 (VSPSPTTyRMFRDKS).
  Evidence (PMID 8622703; Homo sapiens, leukemia cell): We have previously demonstrated that the bcr protein is tyrosine phosphorylated within first-exon sequences by the bcr-abl oncoprotein. Here we report that in addition to tyrose 177 (y-177), y-360 and y283 are phosphorylated in bcr-abl proteins in vitro. Tyrosine-phosphorylated bcr, phosphorylated in vitro by bcr-abl, was greatly inhibited in its serine/threonine kinase activity, impairing both auto- and transkinase activities of bcr.

FES (Tyrosine-protein kinase Fes/Fps) down-regulates the activity of BCR by phosphorylation at Tyr177 (ADAEKPFyVNVEFHH), Tyr246 (SCGVDGDyEDAELNP).
  Evidence (PMID 8955135; Homo sapiens, HEK-293 cell): Mutagenesis of BCR Tyr-177 to Phe completely abolished FES-induced BCR binding to the GRB2 SH2 domain, identifying Tyr-177 as an additional phosphorylation site for FES. Co-expression of BCR and FES in human 293T cells stimulated the tyrosine autophosphorylation of FES. By contrast, tyrosine phosphorylation of BCR by FES suppressed BCR serine/threonine kinase activity toward the 14-3-3 protein and BCR substrate, BAP-1.
  Evidence (PMID 8955135; Homo sapiens, HEK-293 cell): In the present study, we demonstrate that BCR Tyr-246 and at least one of the closely spaced tyrosine residues, Tyr-279, Tyr-283, and Tyr-289 (3Y cluster), are phosphorylated by FES both in vitro and in 32Pi-labeled cells. Co-expression of BCR and FES in human 293T cells stimulated the tyrosine autophosphorylation of FES. By contrast, tyrosine phosphorylation of BCR by FES suppressed BCR serine/threonine kinase activity toward the 14-3-3 protein and BCR substrate, BAP-1.

FES (Tyrosine-protein kinase Fes/Fps) down-regulates BCR by phosphorylation at Tyr279 (PPLEYQPyQSIYVGG), Tyr246 (SCGVDGDyEDAELNP), Tyr283 (YQPYQSIyVGGMMEG).
  Evidence (PMID 8955135; Homo sapiens, HEK-293 cell): In the present study, we demonstrate that bcr tyr-246 and at least one of the closely spaced tyrosine residues, tyr-279, tyr-283, and tyr- 289 (3y cluster), are phosphorylated by fes both in vitro and in 32p(i)- labeled cells. tyrosine phosphorylation of bcr by fes suppressed bcr serine/threonine kinase activity toward the 14-3-3 protein and bcr substrate, bap-1.

LNX1 (E3 ubiquitin-protein ligase LNX) destabilizes BCR by ubiquitination.
  Evidence (PMID 22889411; Homo sapiens, HEK-293 cell): We used the Ligand of Numb protein X (LNX) family of E3s, a group of PDZ domain-containing RING-type E3 ubiquitin ligases, to demonstrate the feasibility of this strategy. Many potential substrates of LNX E3s were identified. Eight of the nine selected candidates were ubiquitinated in vitro, and two novel endogenous substrates, PDZ-binding kinase (PBK) and breakpoint cluster region protein (BCR), were confirmed in vivo.